Ortholog: mannose PTS system EIID component
KEGG ortholog K02796
Symbol: manZ

## Reactions catalysed
- Protein N(pi)-phospho-L-histidine + D-Mannose <=> Protein histidine + D-Mannose 6-phosphate (R02630)

## Pathways
- Fructose and mannose metabolism (map00051)
- Amino sugar and nucleotide sugar metabolism (map00520)
- Metabolic pathways (map01100)
- Phosphotransferase system (PTS) (map02060)

## Functional classification
- KEGG Orthology (KO) > Brite Hierarchies > Protein families: signaling and cellular processes > Transporters
- Transporters > Phosphotransferase system (PTS) > Enzyme II > Mannose-specific II component

## Genes in model organisms
- Escherichia coli K-12 MG1655: manZ

## Cross-references
- COG: COG3716
- GO: 0022870
- TC: 4.A.6.1

## References
- Stolz B et al. The mannose transporter of Escherichia coli. Structure and function of the IIABMan subunit. J Biol Chem 268:27094-9 (1993) PMID:8262947
- Rhiel E et al. The mannose transporter of Escherichia coli K12: oligomeric structure, and function of two conserved cysteines. Biol Chem Hoppe Seyler 375:551-9 (1994) PMID:7811395
